Reaction: formaldehyde (MNXM1364673) + CO2 (MNXM13) + succinate (MNXM25) + oripavine (MNXM737665) = 2-oxoglutarate (MNXM1368744) + thebaine (MNXM2564) + O2 (MNXM735438)
Mass and charge balanced.
Compounds:
- formaldehyde (MNXM1364673; chebi:16842), CH2O, charge 0, SMILES [H]C([H])=O
- CO2 (MNXM13; chebi:16526), CO2, charge 0, SMILES O=C=O
- succinate (MNXM25; chebi:30031), C4H4O4, charge -2, SMILES O=C([O-])CCC(=O)[O-]
- oripavine (MNXM737665; chebi:194499), C18H20NO3, charge 1, SMILES COC1=CC=C2[C@H]3CC4=CC=C(O)C5=C4[C@@]2(CC[NH+]3C)[C@H]1O5
- 2-oxoglutarate (MNXM1368744; chebi:16810), C5H4O5, charge -2, SMILES O=C([O-])CCC(=O)C(=O)[O-]
- thebaine (MNXM2564; chebi:59953), C19H22NO3, charge 1, SMILES COC1=CC=C2C[C@@H]3C4=CC=C(OC)[C@@H]5OC1=C2[C@]45CC[NH+]3C
- O2 (MNXM735438; chebi:15379), O2, charge 0, SMILES O=O

The same reaction in each source database:
- KEGG: Thebaine + 2-Oxoglutarate + Oxygen <=> Oripavine + Formaldehyde + Succinate + CO2
- MetaCyc: thebaine + 2-oxoglutarate + dioxygen => oripavine + formaldehyde + succinate + CO2
- Rhea: thebaine + 2-oxoglutarate + O2 = oripavine + formaldehyde + succinate + CO2
- ModelSEED: O2 + 2-Oxoglutarate + Thebaine = CO2 + Succinate + Formaldehyde + Oripavine

Names: thebaine,2-oxoglutarate:oxygen oxidoreductase (3-O-demethylating); codeine 3-O-demethylase
EC numbers: 1.14.11.32 (codeine 3-O-demethylase)
Source identifiers: KEGG R05127, MetaCyc RXN-8149, Rhea 75955, ModelSEED rxn39485
MetaNetX MNXR109338
